A KEGG ortholog group

[Pathways]
Cell cycle - yeast (map04111)
Meiosis - yeast (map04113)

[Functional classification]
KEGG Orthology (KO) > Brite Hierarchies > Protein families: genetic information processing > DNA repair and recombination proteins
DNA repair and recombination proteins > Eukaryotic type > Check point factors > Other check point factors

This ortholog is DNA repair protein RAD9.
KEGG ortholog K06661
Symbol: RAD9

[Genes in model organisms]
Saccharomyces cerevisiae (budding yeast): RAD9

[References]
Pfander B and Diffley JF. Dpb11 coordinates Mec1 kinase activation with cell cycle-regulated Rad9 recruitment. EMBO J 30:4897-907 (2011) doi:10.1038/emboj.2011.345
